CD86
Class: protein
Family: CD molecules; Other immune checkpoint proteins
Genes: human CD86; mouse Cd86; rat Cd86

Ligands:
1. Approved drug: abatacept (fusion protein, inhibition, selective; pKd 7.9; human; PMID 23899231, 1714933)
2. Approved drug: belatacept (fusion protein, inhibition, selective; human; PMID 19300198)